Candidate Homo sapiens genes, from OCR of the figure and alias matching: PDE6D, AR, TEAD4, YAP1, STAT3, CCND1, PCNA, BAX

Caption: Metformin exerts its anti-prostate cancer effects by modulating multiple signalling pathways
Paper: Metformin in prostate cancer: a context-dependent antitumour strategy driven by metabolic vulnerability and signalling network. Lingling Yan, et al. Discov Oncol. 2026 Dec;17(NA). PMC13253901, F3
Pathway figure: Metformin in prostate cancer: a context-dependent antitumour strategy driven by metabolic vulnerability and signalling network
